Hyperactivation of Ha-ras oncogene, but not Ink4a/Arf deficiency, triggers bladder tumorigenesis
Hyperactivation of Ha-ras oncogene, but not Ink4a/Arf deficiency, triggers bladder tumorigenesis. Lan Mo, et al. J Clin Invest. 2007 Feb 1;117(2):314-325. PMC1770948, Figure 7

Low-level expression of a constitutively active ras-GTPase (ras-GTP) activates the MAPK pathway and converts quiescent normal urothelial cells into simple urothelial hyperplasia, which is persistent for an extended period (8–10 months) without progressing to urothelial tumors. In contrast, overactivation of the ras-GTPase profoundly activates survival and angiogenesis signals along PI3K/AKT and STAT pathways, leading to the formation of nodular hyperplasia and low-grade, noninvasive urothelial tumors. The activation of the STAT pathway that is unique to nodular hyperplasia and urothelial tumors, both of which contain mesenchymal components, may result from signaling from growth factors (GFs) and cytokines (CTKs) produced by the tumor mesenchyme. The activation of AKT and STAT pathways may also be facilitated by the functional inactivation of their upstream inhibitor, PTEN, via its C-terminal hyperphosphorylation. FGFR3 mutations, which occur in up to 80% of low-grade, noninvasive human bladder tumors, are likely to transmit the signals along pathways similar to those described above. C, carboxyl terminus.
